Organism: Aspergillus nidulans (strain FGSC A4 / ATCC 38163 / CBS 112.46 / NRRL 194 / M139) (Emericella nidulans)

Sub-pathway: (S)-dihydroorotate from bicarbonate
Step 1 of 3: Multifunctional protein pyrABCN, gene pyrABCN, UniProt O93937, EC 6.3.5.5, 3.5.1.2, 6.3.4.16, 2.1.3.2
  hydrogencarbonate + L-glutamine + 2 ATP + H2O = carbamoyl phosphate + L-glutamate + 2 ADP + phosphate + 2 H(+) [RHEA:18633]
  L-glutamine + H2O = L-glutamate + NH4(+) [RHEA:15889]
  hydrogencarbonate + NH4(+) + 2 ATP = carbamoyl phosphate + 2 ADP + phosphate + 2 H(+) [RHEA:18029]
  carbamoyl phosphate + L-aspartate = N-carbamoyl-L-aspartate + phosphate + H(+) [RHEA:20013]
  Cofactors: Mg(2+), Mn(2+)
  Function: Multifunctional protein that encodes the first 2 enzymatic activities of the de novo pyrimidine pathway: carbamoylphosphate synthetase (CPSase; EC 6.3.5.5) and aspartate transcarbamylase (ATCase; EC 2.1.3.2). The CPSase-function is accomplished in 2 steps, by a glutamine-dependent amidotransferase activity (GATase) that binds and cleaves glutamine to produce ammonia, followed by an ammonium-dependent carbamoyl phosphate synthetase, which reacts with the ammonia, hydrogencarbonate and ATP to form carbamoyl phosphate. The endogenously produced carbamoyl phosphate is sequestered and channeled to the ATCase active site. ATCase then catalyzes the formation of carbamoyl-L-aspartate from L-aspartate and carbamoyl phosphate.
  Evidence for the pathway: by similarity
Step 2 of 3: Multifunctional protein pyrABCN, gene pyrABCN, UniProt O93937, EC 6.3.5.5, 3.5.1.2, 6.3.4.16, 2.1.3.2
  hydrogencarbonate + L-glutamine + 2 ATP + H2O = carbamoyl phosphate + L-glutamate + 2 ADP + phosphate + 2 H(+) [RHEA:18633]
  L-glutamine + H2O = L-glutamate + NH4(+) [RHEA:15889]
  hydrogencarbonate + NH4(+) + 2 ATP = carbamoyl phosphate + 2 ADP + phosphate + 2 H(+) [RHEA:18029]
  carbamoyl phosphate + L-aspartate = N-carbamoyl-L-aspartate + phosphate + H(+) [RHEA:20013]
  Cofactors: Mg(2+), Mn(2+)
  Function: Multifunctional protein that encodes the first 2 enzymatic activities of the de novo pyrimidine pathway: carbamoylphosphate synthetase (CPSase; EC 6.3.5.5) and aspartate transcarbamylase (ATCase; EC 2.1.3.2). The CPSase-function is accomplished in 2 steps, by a glutamine-dependent amidotransferase activity (GATase) that binds and cleaves glutamine to produce ammonia, followed by an ammonium-dependent carbamoyl phosphate synthetase, which reacts with the ammonia, hydrogencarbonate and ATP to form carbamoyl phosphate. The endogenously produced carbamoyl phosphate is sequestered and channeled to the ATCase active site. ATCase then catalyzes the formation of carbamoyl-L-aspartate from L-aspartate and carbamoyl phosphate.
  Evidence for the pathway: by similarity

Sub-pathway: UMP from orotate
Step 2 of 2: Orotidine 5'-phosphate decarboxylase, gene pyrG, UniProt P10652, EC 4.1.1.23
  orotidine 5'-phosphate + H(+) = UMP + CO2 [RHEA:11596]

Pathway: UMP biosynthesis via de novo pathway (pyrimidine metabolism) in Aspergillus nidulans (strain FGSC A4 / ATCC 38163 / CBS 112.46 / NRRL 194 / M139) (Emericella nidulans).
